TFF3: pathway-derived functional interactions
Reactome functional interaction network. Organism: Homo sapiens.

- TFF3 acts on [activation] CTNNB1, GH1, GHR, GRB2, SHC1.
- TFF3 is acted on by [expression control] HIF1A, NFKB1.
- TFF3 is functionally linked, without direction, to [same complex, shared input] CSK.